Data on one enzyme class from the literature (BRENDA) (part 1 of 33)
Reaction: release of an N-terminal dipeptide, Xaa-Yaa-/-Zaa-, from a polypeptide, preferentially when Yaa is Pro, provided Zaa is neither Pro nor hydroxyproline

Enzyme: EC 3.4.14.5: dipeptidyl-peptidase IV.
Class: Hydrolases > Acting on peptide bonds (peptidases) > Dipeptidyl-peptidases and tripeptidyl-peptidases
Synonyms: (GLP1)-degrading enzyme, ACT3, ADA binding protein, ADA-binding protein, ADABP, adenosine deaminase binding protein, Adenosine deaminase complexing protein, adenosine deaminase-binding protein, amino acyl-prolyl dipeptidyl aminopeptidase, aminopeptidase, glycylproline, Bile canaliculus domain-specific membrane glycoprotein, CD26, CD26 peptidase, CD26/dipeptidyl peptidase, CD26/DP IV, DAP IV, DapB, dapUm, dipeptidyl aminopeptidase IV, dipeptidyl dipeptidase IV, dipeptidyl peptidase 4, dipeptidyl peptidase 8, dipeptidyl peptidase 9, dipeptidyl peptidase IV, dipeptidyl peptidase-4, dipeptidyl peptidase-IV, dipeptidyl peptiddase IV, dipeptidyl-aminopeptidase IV, dipeptidyl-peptidase 4, dipeptidyl-peptidase IV (CD26), dipeptidyl-peptide hydrolase, dipeptidylpeptidase 4a, dipeptidylpeptidase 4b, dipeptidylpeptidase IV, dipeptidylpeptidase IV/CD26, dipeptidylpeptidase-IV, DP IV, DP-IV, DPIV, DPP, DPP IV, DPP IV/CD26, DPP-4, DPP-IV, DPP4, DPP8, DPP9, DPPIV, DppIVA, DppIVB, glucagon-like peptide 1-degrading enzyme, Gly-Pro-naphthylamidase, glycoprotein GP110, glycylproline aminopeptidase, glycylproline-dipeptidyl-aminopeptidase, glycylprolyl aminopeptidase, glycylprolyl dipeptidylaminopeptidase, GP110 glycoprotein, h-DPPIV, hDPPIV, leukocyte antigen CD26, lymphocyte, antigen CD26, More, omega DPPIV, omega enzyme, omega gene product, Pep X, peptidase, dipeptidyl, IV, PepX, postproline dipeptidyl aminopeptidase IV, prolyl-dipeptidyl-aminopeptidase, sipeptidyl peptidase IV, T cell triggering molecule Tp103, T-cell activation antigen CD26, THAM, Thymocyte-activating molecule, TP103, type IV dipeptidyl aminopeptidase, WC10, X-PDAP, X-prolyl dipeptidyl aminopeptidase, X-prolyl-dipeptidyl aminopeptidase, Xaa-Pro-dipeptidyl-aminopeptidase
Protein in Homo sapiens: studied in [Hegen 1990, Caporale 1985, Mentlein 1984, Schön 1984, Heins 1984, Saison 1983, Püschel 1982, Mentlein 1982, Kojima 1980, Shibuya-Saruta 1996, Hendriks 1988, Schön 1987, Augustyns 1999, Lambeir 1996, Iwaki-Egawa 1998, De Meester 1992, Misumi 1992, Schön 1991, Chikuma 1990, Oefner 2003, Mrestani-Klaus 2000, Kaehne 2000, Brandt 2000, Baer 2003, Lambeir 2003]; studied in [Kuehn-Wache 2003, Stoeckel-Maschek 2003, Malik 2003, Hiramatsu 2003b, Pala 2003, Leiting 2003, Rosenblum 2003, Lorey 2003, Busek 2004, Aertgeerts 2004a, Aertgeerts 2004b, Longenecker 2006, Hiramatsu 2004, Sakashita 2006, Brandt 2006, Kim 2005, Balzarini 2004, Deacon 2006, Sharoyan 2006, Hiramatsu 2007, Oefner 2007, Reinhold 2007, Miller 2006, Campbell 2007a, Ahren 2007a]; studied in [Kondo 2007a, Kondo 2007b, Kondo 2008, Fukushima 2008a, Magnin 2006, Tsai 2006, Kurukulasuriya 2006, Tran 2007, Liang 2007, Yoshida 2007, Ahn 2007, Luebbers 2007, Koo 2007, Cox 2007, Kaelin 2007, Kowalchick 2007, Simpkins 2007, Bergman 2007a, Bergman 2007b, McIntyre 2007, He 2007a, Herman 2007, OFarrell 2007, Ahren 2007b, Herman 2006a]; studied in [He 2007b, Pratley 2007, Rosenstock 2007, Mest 2006, Epstein 2007, Sebokova 2007, Thornberry 2007, Peters 2007, Vella 2007, Charbonnel 2006, Drucker 2007, Rosenstock 2008, McKennon 2007, Idris 2007, Beconi 2007, Ristic 2006, Gallwitz 2007a, Gallwitz 2007b, He 2007c, Yasuda 2006, Duffy 2007b, Deacon 2007, Green 2006b, McIntosh 2008, Deacon 2008a]; studied in [Campbell 2008, Pratley 2006, Byrd 2008, Barnett 2006, Yates 2007, Hinnen 2006, Boyle 2007, Herman 2006b, Balas 2007, Sunkara 2007, Mistry 2007, Krishna 2007, He 2007d, He 2008, Crepaldi 2007, Thielitz 2007, Tsu 2006, Clairmont 2006, Lai 2007, Yamazaki 2006, Chu 2007, Triplitt 2006, Langley 2007, Davoodi 2007, Masur 2006]; studied in [Campbell 2007b, Christopherson 2007, Moore 2008, Tang 2009, Matsuyama-Yokono 2008, Jost 2009, Eckhardt 2008, Liang 2008, Fukushima 2008b, Christopher 2008, Gupta 2009a, Pei 2008, Deacon 2008b, Gwaltney 2008, Garcia-Soria 2008, Dai 2008, Lee 2008, Ahren 2008a, Gallwitz 2008, Serra 2008, Boschmann 2009, Forssmann 2008, Connolly 2008, Fuchs 2009, Thomas 2008]; studied in [Kuehlmann 2009, Yilmaz 2009, Someya 2008, Ahren 2008b, Pentzien 2008, Nordhoff 2009b, Boehringer 2010, Yeh 2010, Lim 2009, Kajiyama 2010, Vanderheyden 2009, Kuepeli 2009, Wang 2009, Kotackova 2009, Jang 2010, Maalouf 2010, Diez-Torrubia 2010, Xu 2010, Beesley 2009, Fletcher 2010, Lawandi 2009, Bar-Or 2013, Wu 2012, Sharma 2013, Zhu 2013]

References:
[Hegen 1990] Hegen, M.; Niedobitek, G.; Klein, C.E.; Stein, H.; Fleischer, B. The T cell triggering molecule Tp103 is associated with dipeptidyl aminopeptidase IV activity (1990), J. Immunol., 144, 2908-2914.
[Caporale 1985] Caporale, C.; Fontanella, A.; Petrilli, P.; Pucci, P.; Molinaro, M.F.; Picone, D.; Auricchio, S. Isolation and characterization of dipeptidyl peptidase IV from human meconium. Functional role of beta-casomorphins (1985), FEBS Lett., 184, 273-277.
[Mentlein 1984] Mentlein, R.; Heymann, E.; Scholz, W.; Feller, A.C.; Flad, H.D. Dipeptidyl peptidase IV as a new surface marker for a subpopulation of human T-lymphocytes (1984), Cell. Immunol., 89, 11-19.
[Schön 1984] Schön, E.; Demuth, H.U.; Barth, A.; Ansorge, S. Dipeptidyl peptidase IV of human lymphocytes. Evidence for specific hydrolysis of glycylproline p-nitroanilide in T-lymphocytes (1984), Biochem. J., 223, 255-258.
[Heins 1984] Heins, J.; Neubert, K.; Barth, A.; Canizaro, P.C.; Behal, F.J. Kinetic investigation of the hydrolysis of aminoacyl p-nitroanilides by dipeptidyl peptidase IV from human and pig kidney (1984), Biochim. Biophys. Acta, 785, 30-35.
[Saison 1983] Saison, M.; Verlinden, J.; van Leuven, F.; Cassiman, J.J.; van den Berghe, H. Identification of cell surface dipeptidylpeptidase IV in human fibroblasts (1983), Biochem. J., 216, 177-183.
[Püschel 1982] Püschel, G.; Mentlein, R.; Heymann, E. Isolation and characterization of dipeptidyl peptidase IV from human placenta (1982), Eur. J. Biochem., 126, 359-365.
[Mentlein 1982] Mentlein, R.; Heymann, E. Dipeptidyl peptidase IV inhibits the polymerization of fibrin monomers (1982), Arch. Biochem. Biophys., 217, 748-750.
[Kojima 1980] Kojima, K.; Hama, T.; Kato, T.; Nagatsu, T. Rapid chromatographic purification of dipeptidyl peptidase IV in human submaxillary gland (1980), J. Chromatogr., 189, 233-240.
[Shibuya-Saruta 1996] Shibuya-Saruta, H.; Kasahara, Y.; Hashimoto, Y. Human serum dipeptidyl peptidase IV (DPPIV) and its unique properties (1996), J. Clin. Lab. Anal., 10, 435-440.
[Hendriks 1988] Hendriks, D.; de Meester, I.; Umiel, T.; Vanhoof, G.; Scharpe, S.; Yaron, A. Dipeptidy peptidas IV activity in stimulated T lymphocytes (1988), Biochem. Soc. Trans., 16, 365-366.
[Schön 1987] Schön, E.; Jahn, S.; Kiessig, S.T.; Demuth, H.U.; Neubert, K.; Barth, A.; von Baehr, R.; Ansorge, S. The role of dipeptidyl peptidase IV in human T lymphocyte activation. Inhibitors and antibodies against dipeptidyl peptidase IV suppress lymphocyte proliferation and immunoglobulin synthesis in vitro (1987), Eur. J. Immunol., 17, 1821-1826.
[Augustyns 1999] Augustyns, K.; Bal, G.; Thonus, G.; Belyaev, A.; Zhang, X.M.; Bollaert, W.; Lambeir, A.M.; Durinx, C.; Goossens, F.; Haemers, A. The unique properties of dipeptidyl-peptidase IV (DPP IV / CD26) and the therapeutic potential of DPP IV inhibitors (1999), Curr. Med. Chem., 6, 311-327.
[Lambeir 1996] Lambeir, A.M.; Borloo, M.; de Meester, I.; Belyaev, A.; Augustyns, K.; Hendriks, D.; Scharpe, S.; Haemers, A. Dipeptide-derived diphenyl phosphonate esters: mechanism-based inhibitors of dipeptidyl peptidase IV (1996), Biochim. Biophys. Acta, 1290, 76-82.
[Iwaki-Egawa 1998] Iwaki-Egawa, S.; Watanabe, Y.; Kikuya, Y.; Fujimoto, Y. Dipeptidyl peptidase IV from human serum: purification, characterization, and N-terminal amino acid sequence (1998), J. Biochem., 124, 428-433.
[De Meester 1992] De Meester, I.; Vanhoof, G.; Hendriks, D.; Demuth, H.U.; Yaron, A.; Scharpe, S. Characterization of dipeptidyl peptidase IV (CD26) from human lymphocytes (1992), Clin. Chim. Acta, 210, 23-24.
[Misumi 1992] Misumi, Y.; Hayashi, Y.; Arakawa, F.; Ikehara, Y. Molecular cloning and sequence analysis of human dipeptidyl peptidase IV, a serine proteinase on the cell surface (1992), Biochim. Biophys. Acta, 1131, 333-336.
[Schön 1991] Schön, E.; Born, I.; Demuth, H.U.; Faust, J.; Neubert, K.; Steinmetzer, T.; Barth, A.; Ansorge, S. Dipeptidyl peptidase IV in the immune system. Effects of specific enzyme inhibitors on activity of dipeptidyl peptidase IV and proliferation of human lymphocytes (1991), Biol. Chem. Hoppe-Seyler, 372, 305-311.
[Chikuma 1990] Chikuma, T.; Hama, T.; Nagatsu, T.; Kumegawa, M.; Kato, T. Purification and properties of dipeptidyl peptidase IV from human urine (1990), Biol. Chem. Hoppe-Seyler, 371, 325-330.
[Oefner 2003] Oefner, C.; D'Arcy, A.; Mac Sweeney, A.; Pierau, S.; Gardiner, R.; Dale, G.E. High-resolution structure of human apo dipeptidyl peptidase IV/CD26 and its complex with 1-[([2-[(5-iodopyridin-2-yl)amino]-ethyl]amino)-acetyl]-2-cyano-(S)-pyrrol idine (2003), Acta Crystallogr. Sect. D, 59, 1206-1212.
[Mrestani-Klaus 2000] Mrestani-Klaus, C.; Fengler, A.; Faust, J.; Brandt, W.; Wrenger, S.; Reinhold, D.; Ansorge, S.; Neubert, K. N-terminal HIV-1 Tat nonapeptides as inhibitors of dipeptidyl peptidase IV. Conformational characterization (2000), Adv. Exp. Med. Biol., 477, 125-129.
[Kaehne 2000] Kaehne, T.; Reinhold, D.; Neubert, K.; Born, I.; Faust, J.; Ansorge, S. Signal transduction events induced or affected by inhibition of the catalytic activity of dipeptidyl peptidase IV (DP IV, CD26) (2000), Adv. Exp. Med. Biol., 477, 131-137.
[Brandt 2000] Brandt, W. Development of a tertiary-structure model of the C-terminal domain of DPP IV (2000), Adv. Exp. Med. Biol., 477, 97-101.
[Baer 2003] Baer, J.W.; Gerhartz, B.; Hoffmann, T.; Rosche, F.; Demuth, H.U. Characterisation of human DP IV produced by a Pichia pastoris expression system (2003), Adv. Exp. Med. Biol., 524, 103-108.
[Lambeir 2003] Lambeir, A.M.; Rea, D.; Fulop, V.; Kumagai, Y.; Augustyns, K.; De Meester, I.; Haemers, A.; Scharpe, S. Exploration of the active site of dipeptidyl peptidase IV from Porphyromonas gingivalis: comparison with the human enzyme (2003), Adv. Exp. Med. Biol., 524, 29-35.
[Kuehn-Wache 2003] Kuehn-Wache, K.; Hoffmann, T.; Manhart, S.; Brandt, W.; Demuth, H.U. The specificity of DP IV for natural substrates is peptide structure determined (2003), Adv. Exp. Med. Biol., 524, 57-63.
[Stoeckel-Maschek 2003] Stoeckel-Maschek, A.; Stiebitz, B.; Faust, J.; Born, I.; Kaehne, T.; Gorrell, M.D.; Neubert, K. Different inhibition mechanisms of dipeptidyl peptidase IV by tryptophan containing peptides and amides (2003), Adv. Exp. Med. Biol., 524, 69-72.
[Malik 2003] Malik, R.; Busek, P.; Mares, V.; Sevcik, J.; Kleibl, Z.; Sedo, A. Dipeptidyl peptidase-IV activity and/or structure homologues (DASH) in transformed neuroectodermal cells (2003), Adv. Exp. Med. Biol., 524, 95-102.
[Hiramatsu 2003b] Hiramatsu, H.; Kyono, K.; Higashiyama, Y.; Fukushima, C.; Shima, H.; Sugiyama, S.; Inaka, K.; Yamamoto, A.; Shimizu, R. The structure and function of human dipeptidyl peptidase IV, possessing a unique eight-bladed beta-propeller fold (2003), Biochem. Biophys. Res. Commun., 302, 849-854.
[Pala 2003] Pala, L.; Mannucci, E.; Pezzatini, A.; Ciani, S.; Sardi, J.; Raimondi, L.; Ognibene, A.; Cappadona, A.; Vannelli, B.G.; Rotella, C.M. Dipeptidyl peptidase-IV expression and activity in human glomerular endothelial cells (2003), Biochem. Biophys. Res. Commun., 310, 28-31.
[Leiting 2003] Leiting, B.; Pryor, K.D.; Wu, J.K.; Marsilio, F.; Patel, R.A.; Craik, C.S.; Ellman, J.A.; Cummings, R.T.; Thornberry, N.A. Catalytic properties and inhibition of proline-specific dipeptidyl peptidases II, IV and VII (2003), Biochem. J., 371, 525-532.
[Rosenblum 2003] Rosenblum, J.S.; Kozarich, J.W. Prolyl peptidases: a serine protease subfamily with high potential for drug discovery (2003), Curr. Opin. Chem. Biol., 7, 496-504.
[Lorey 2003] Lorey, S.; Stockel-Maschek, A.; Faust, J.; Brandt, W.; Stiebitz, B.; Gorrell, M.D.; Kahne, T.; Mrestani-Klaus, C.; Wrenger, S.; Reinhold, D.; Ansorge, S.; Neubert, K. Different modes of dipeptidyl peptidase IV (CD26) inhibition by oligopeptides derived from the N-terminus of HIV-1 Tat indicate at least two inhibitor binding sites (2003), Eur. J. Biochem., 270, 2147-2156.
[Busek 2004] Busek, P.; Malik, R.; Sedo, A. Dipeptidyl peptidase IV activity and/or structure homologues (DASH) and their substrates in cancer (2004), Int. J. Biochem. Cell Biol., 36, 408-421.
[Aertgeerts 2004a] Aertgeerts, K.; Ye, S.; Shi, L.; Prasad, S.G.; Witmer, D.; Chi, E.; Sang, B.C.; Wijnands, R.A.; Webb, D.R.; Swanson, R.V. N-linked glycosylation of dipeptidyl peptidase IV (CD26): effects on enzyme activity, homodimer formation, and adenosine deaminase binding (2004), Protein Sci., 13, 145-154.
[Aertgeerts 2004b] Aertgeerts, K.; Ye, S.; Tennant, M.G.; Kraus, M.L.; Rogers, J.; Sang, B.C.; Skene, R.J.; Webb, D.R.; Prasad, G.S. Crystal structure of human dipeptidyl peptidase IV in complex with a decapeptide reveals details on substrate specificity and tetrahedral intermediate formation (2004), Protein Sci., 13, 412-421.
[Longenecker 2006] Longenecker, K.L.; Stewart, K.D.; Madar, D.J.; Jakob, C.G.; Fry, E.H.; Wilk, S.; Lin, C.W.; Ballaron, S.J.; Stashko, M.A.; Lubben, T.H.; Yong, H.; Pireh, D.; Pei, Z.; Basha, F.; Wiedeman, P.E.; von Geldern, T.W.; Trevillyan, J.M.; Stoll, V.S. Crystal structures of DPP-IV (CD26) from rat kidney exhibit flexible accommodation of peptidase-selective inhibitors (2006), Biochemistry, 45, 7474-7482.
[Hiramatsu 2004] Hiramatsu, H.; Yamamoto, A.; Kyono, K.; Higashiyama, Y.; Fukushima, C.; Shima, H.; Sugiyama, S.; Inaka, K.; Shimizu, R. The crystal structure of human dipeptidyl peptidase IV (DPPIV) complex with diprotin A (2004), Biol. Chem., 385, 561-564.
[Sakashita 2006] Sakashita, H.; Akahoshi, F.; Kitajima, H.; Tsutsumiuchi, R.; Hayashi, Y. [(S)-gamma-(Arylamino)prolyl]thiazolidine compounds as a novel series of potent and stable DPP-IV inhibitors (2006), Bioorg. Med. Chem., 14, 3662-3671.
[Brandt 2006] Brandt, I.; Lambeir, A.M.; Ketelslegers, J.M.; Vanderheyden, M.; Scharpe, S.; De Meester, I. Dipeptidyl-peptidase IV converts intact B-type natriuretic peptide into its des-SerPro form (2006), Clin. Chem., 52, 82-87.
[Kim 2005] Kim, K.R.; Rhee, S.D.; Kim, H.Y.; Jung, W.H.; Yang, S.D.; Kim, S.S.; Ahn, J.H.; Cheon, H.G. KR-62436, 6-{2-[2-(5-cyano-4,5-dihydropyrazol-1-yl)-2-oxoethylamino]ethylamino}nicotinonitrile, is a novel dipeptidyl peptidase-IV (DPP-IV) inhibitor with anti-hyperglycemic activity (2005), Eur. J. Pharmacol., 518, 63-70.
[Balzarini 2004] Balzarini, J.; Andersson, E.; Schols, D.; Proost, P.; Van Damme, J.; Svennerholm, B.; Horal, P.; Vahlne, A. Obligatory involvement of CD26/dipeptidyl peptidase IV in the activation of the antiretroviral tripeptide glycylprolylglycinamide (GPG-NH(2)) (2004), Int. J. Biochem. Cell Biol., 36, 1848-1859.
[Deacon 2006] Deacon, C.F.; Holst, J.J. Dipeptidyl peptidase IV inhibitors: a promising new therapeutic approach for the management of type 2 diabetes (2006), Int. J. Biochem. Cell Biol., 38, 831-844.
[Sharoyan 2006] Sharoyan, S.; Antonyan, A.; Mardanyan, S.; Lupidi, G.; Cristalli, G. Influence of dipeptidyl peptidase IV on enzymatic properties of adenosine deaminase (2006), Acta Biochim. Pol., 53, 539-546.
[Hiramatsu 2007] Hiramatsu, H.; Kyono, K.; Yamamoto, A.; Saeki, K.; Shima, H.; Sugiyama, S.; Inaka, K.; Shimizu, R. Crystal structures of human dipeptidyl peptidase IV in its apo and diprotin B-complexed forms (2007), Acta Biochim. Biophys. Sin., 39, 335-343.
[Oefner 2007] Oefner, C.; Pierau, S.; Schulz, H.; Dale, G.E. Structural studies of a bifunctional inhibitor of neprilysin and DPP-IV (2007), Acta Crystallogr. Sect. D, 63, 975-981.
[Reinhold 2007] Reinhold, D.; Biton, A.; Goihl, A.; Pieper, S.; Lendeckel, U.; Faust, J.; Neubert, K.; Bank, U.; Taeger, M.; Ansorge, S.; Brocke, S. Dual inhibition of dipeptidyl peptidase IV and aminopeptidase N suppresses inflammatory immune responses (2007), Ann. N. Y. Acad. Sci., 1110, 402-409.
[Miller 2006] Miller, S.; St Onge, E.L. Sitagliptin: a dipeptidyl peptidase IV inhibitor for the treatment of type 2 diabetes (2006), Ann. Pharmacother., 40, 1336-1343.
[Campbell 2007a] Campbell, R.K. Rationale for dipeptidyl peptidase 4 inhibitors: a new class of oral agents for the treatment of type 2 diabetes mellitus (2007), Ann. Pharmacother., 41, 51-60.
[Ahren 2007a] Ahren, B. DPP-4 inhibitors (2007), Best Pract. Res. Clin. Endocrinol. Metab., 21, 517-533.
[Kondo 2007a] Kondo, T.; Nekado, T.; Sugimoto, I.; Ochi, K.; Takai, S.; Kinoshita, A.; Tajima, Y.; Yamamoto, S.; Kawabata, K.; Nakai, H.; Toda, M. Design and synthesis of new potent dipeptidyl peptidase IV inhibitors with enhanced ex vivo duration (2007), Bioorg. Med. Chem., 15, 2631-2650.
[Kondo 2007b] Kondo, T.; Sugimoto, I.; Nekado, T.; Ochi, K.; Ohtani, T.; Tajima, Y.; Yamamoto, S.; Kawabata, K.; Nakai, H.; Toda, M. Design and synthesis of long-acting inhibitors of dipeptidyl peptidase IV (2007), Bioorg. Med. Chem., 15, 2715-2735.
[Kondo 2008] Kondo, T.; Nekado, T.; Sugimoto, I.; Ochi, K.; Takai, S.; Kinoshita, A.; Hatayama, A.; Yamamoto, S.; Kawabata, K.; Nakai, H.; Toda, M. Discovery of long-acting N-(cyanomethyl)-N-alkyl-L-prolinamide inhibitors of dipeptidyl peptidase IV (2008), Bioorg. Med. Chem., 16, 190-208.
[Fukushima 2008a] Fukushima, H.; Hiratate, A.; Takahashi, M.; Mikami, A.; Saito-Hori, M.; Munetomo, E.; Kitano, K.; Chonan, S.; Saito, H.; Suzuki, A.; Takaoka, Y.; Yamamoto, K. Synthesis and structure-activity relationships of potent 4-fluoro-2-cyanopyrrolidine dipeptidyl peptidase IV inhibitors (2008), Bioorg. Med. Chem., 16, 4093-4106.
[Magnin 2006] Magnin, D.R.; Taunk, P.C.; Robertson, J.G.; Wang, A.; Marcinkeviciene, J.; Kirby, M.S.; Hamann, L.G. Seco-prolinenitrile inhibitors of dipeptidyl peptidase IV define minimal pharmacophore requirements at P1 (2006), Bioorg. Med. Chem. Lett., 16, 1731-1734.
[Tsai 2006] Tsai, T.Y.; Coumar, M.S.; Hsu, T.; Hsieh, H.P.; Chien, C.H.; Chen, C.T.; Chang, C.N.; Lo, Y.K.; Wu, S.H.; Huang, C.Y.; Huang, Y.W.; Wang, M.H.; Wu, H.Y.; Lee, H.J.; Chen, X.; Chao, Y.S.; Jiaang, W.T. Substituted pyrrolidine-2,4-dicarboxylic acid amides as potent dipeptidyl peptidase IV inhibitors (2006), Bioorg. Med. Chem. Lett., 16, 3268-3272.
[Kurukulasuriya 2006] Kurukulasuriya, R.; Rohde, J.J.; Szczepankiewicz, B.G.; Basha, F.; Lai, C.; Jae, H.S.; Winn, M.; Stewart, K.D.; Longenecker, K.L.; Lubben, T.W.; Ballaron, S.J.; Sham, H.L.; von Geldern, T.W. Xanthine mimetics as potent dipeptidyl peptidase IV inhibitors (2006), Bioorg. Med. Chem. Lett., 16, 6226-6230.
[Tran 2007] Tran, T.; Quan, C.; Edosada, C.Y.; Mayeda, M.; Wiesmann, C.; Sutherlin, D.; Wolf, B.B. Synthesis and structure-activity relationship of N-acyl-Gly-, N-acyl-Sar- and N-blocked-boroPro inhibitors of FAP, DPP4, and POP (2007), Bioorg. Med. Chem. Lett., 17, 1438-1442.
[Liang 2007] Liang, G.B.; Qian, X.; Feng, D.; Biftu, T.; Eiermann, G.; He, H.; Leiting, B.; Lyons, K.; Petrov, A.; Sinha-Roy, R.; Zhang, B.; Wu, J.; Zhang, X.; Thornberry, N.A.; Weber, A.E. Optimization of 1,4-diazepan-2-one containing dipeptidyl peptidase IV inhibitors for the treatment of type 2 diabetes (2007), Bioorg. Med. Chem. Lett., 17, 1903-1907.
[Yoshida 2007] Yoshida, T.; Sakashita, H.; Akahoshi, F.; Hayashi, Y. [(S)-gamma-(4-Aryl-1-piperazinyl)-l-prolyl]thiazolidines as a novel series of highly potent and long-lasting DPP-IV inhibitors (2007), Bioorg. Med. Chem. Lett., 17, 2618-2621.
[Ahn 2007] Ahn, J.H.; Shin, M.S.; Jun, M.A.; Jung, S.H.; Kang, S.K.; Kim, K.R.; Rhee, S.D.; Kang, N.S.; Kim, S.Y.; Sohn, S.K.; Kim, S.G.; Jin, M.S.; Lee, J.O.; Cheon, H.G.; Kim, S.S. Synthesis, biological evaluation and structural determination of beta-aminoacyl-containing cyclic hydrazine derivatives as dipeptidyl peptidase IV (DPP-IV) inhibitors (2007), Bioorg. Med. Chem. Lett., 17, 2622-2628.
[Luebbers 2007] Luebbers, T.; Boehringer, M.; Gobbi, L.; Hennig, M.; Hunziker, D.; Kuhn, B.; Loeffler, B.; Mattei, P.; Narquizian, R.; Peters, J.U.; Ruff, Y.; Wessel, H.P.; Wyss, P. 1,3-disubstituted 4-aminopiperidines as useful tools in the optimization of the 2-aminobenzo[a]quinolizine dipeptidyl peptidase IV inhibitors (2007), Bioorg. Med. Chem. Lett., 17, 2966-2970.
[Koo 2007] Koo, K.D.; Kim, M.J.; Kim, S.; Kim, K.H.; Hong, S.Y.; Hur, G.C.; Yim, H.J.; Kim, G.T.; Han, H.O.; Kwon, O.H.; Kwon, T.S.; Koh, J.S.; Lee, C.S. Synthesis, SAR, and X-ray structure of novel potent DPPIV inhibitors: oxadiazolyl ketones (2007), Bioorg. Med. Chem. Lett., 17, 4167-4172.
[Cox 2007] Cox, J.M.; Harper, B.; Mastracchio, A.; Leiting, B.; Sinha Roy, R.; Patel, R.A.; Wu, J.K.; Lyons, K.A.; He, H.; Xu, S.; Zhu, B.; Thornberry, N.A.; Weber, A.E.; Edmondson, S.D. Discovery of 3-aminopiperidines as potent, selective, and orally bioavailable dipeptidyl peptidase IV inhibitors (2007), Bioorg. Med. Chem. Lett., 17, 4579-4583.
[Kaelin 2007] Kaelin, D.E.; Smenton, A.L.; Eiermann, G.J.; He, H.; Leiting, B.; Lyons, K.A.; Patel, R.A.; Patel, S.B.; Petrov, A.; Scapin, G.; Wu, J.K.; Thornberry, N.A.; Weber, A.E.; Duffy, J.L. 4-Arylcyclohexylalanine analogs as potent, selective, and orally active inhibitors of dipeptidyl peptidase IV (2007), Bioorg. Med. Chem. Lett., 17, 5806-5811.
[Kowalchick 2007] Kowalchick, J.E.; Leiting, B.; Pryor, K.D.; Marsilio, F.; Wu, J.K.; He, H.; Lyons, K.A.; Eiermann, G.J.; Petrov, A.; Scapin, G.; Patel, R.A.; Thornberry, N.A.; Weber, A.E.; Kim, D. Design, synthesis, and biological evaluation of triazolopiperazine-based beta-amino amides as potent, orally active dipeptidyl peptidase IV (DPP-4) inhibitors (2007), Bioorg. Med. Chem. Lett., 17, 5934-5939.
[Simpkins 2007] Simpkins, L.M.; Bolton, S.; Pi, Z.; Sutton, J.C.; Kwon, C.; Zhao, G.; Magnin, D.R.; Augeri, D.J.; Gungor, T.; Rotella, D.P.; Sun, Z.; Liu, Y.; Slusarchyk, W.S.; Marcinkeviciene, J.; Robertson, J.G.; Wang, A.; Robl, J.A.; Atwal, K.S.; Zahler, R.L.; Parker, R.A.; Kirby, M.S.; Hamann, L.G. Potent non-nitrile dipeptidic dipeptidyl peptidase IV inhibitors (2007), Bioorg. Med. Chem. Lett., 17, 6476-6480.
[Bergman 2007a] Bergman, A.; Mistry, G.C.; Luo, W.L.; Liu, Q.; Stone, J.; Wang, A.; Zeng, W.; Chen, L.; Dilzer, S.; Lasseter, K.; Herman, G.A.; Wagner, J.A.; Krishna, R. Dose-proportionality of a final market image sitagliptin formulation, an oral dipeptidyl peptidase-4 inhibitor, in healthy volunteers (2007), Biopharm. Drug Dispos., 28, 307-313.
[Bergman 2007b] Bergman, A.; Ebel, D.; Liu, F.; Stone, J.; Wang, A.; Zeng, W.; Chen, L.; Dilzer, S.; Lasseter, K.; Herman, G.; Wagner, J.; Krishna, R. Absolute bioavailability of sitagliptin, an oral dipeptidyl peptidase-4 inhibitor, in healthy volunteers (2007), Biopharm. Drug Dispos., 28, 315-322.
[McIntyre 2007] McIntyre, H.F.; Grant, P. Dipeptidyl peptidase-IV inhibitors: fixing type 2 diabetes? (2007), Br. J. Hosp. Med. (Lond. ), 68, 599-602.
[He 2007a] He, Y.L.; Sadler, B.M.; Sabo, R.; Balez, S.; Wang, Y.; Campestrini, J.; Laurent, A.; Ligueros-Saylan, M.; Howard, D. The absolute oral bioavailability and population-based pharmacokinetic modelling of a novel dipeptidylpeptidase-IV inhibitor, vildagliptin, in healthy volunteers (2007), Clin. Pharmacokinet., 46, 787-802.
[Herman 2007] Herman, G.A.; Stein, P.P.; Thornberry, N.A.; Wagner, J.A. Dipeptidyl peptidase-4 inhibitors for the treatment of type 2 diabetes: focus on sitagliptin (2007), Clin. Pharmacol. Ther., 81, 761-767.
[OFarrell 2007] OFarrell, A.M.; van Vliet, A.; Abou Farha, K.; Cherrington, J.M.; Campbell, D.A.; Li, X.; Hanway, D.; Li, J.; Guler, H.P. Pharmacokinetic and pharmacodynamic assessments of the dipeptidyl peptidase-4 inhibitor PHX1149: double-blind, placebo-controlled, single- and multiple-dose studies in healthy subjects (2007), Clin. Ther., 29, 1692-1705.
[Ahren 2007b] Ahren, B. GLP-1-based therapy of type 2 diabetes: GLP-1 mimetics and DPP-IV inhibitors (2007), Curr. Diab. Rep., 7, 340-347.
[Herman 2006a] Herman, G.A.; Bergman, A.; Yi, B.; Kipnes, M.; Kipnes, M. Tolerability and pharmacokinetics of metformin and the dipeptidyl peptidase-4 inhibitor sitagliptin when co-administered in patients with type 2 diabetes (2006), Curr. Med. Res. Opin., 22, 1939-1947.
[He 2007b] He, Y.L.; Sabo, R.; Riviere, G.J.; Sunkara, G.; Leon, S.; Ligueros-Saylan, M.; Rosenberg, M.; Dole, W.P.; Howard, D. Effect of the novel oral dipeptidyl peptidase IV inhibitor vildagliptin on the pharmacokinetics and pharmacodynamics of warfarin in healthy subjects (2007), Curr. Med. Res. Opin., 23, 1131-1138.
[Pratley 2007] Pratley, R.E.; Salsali, A. Inhibition of DPP-4: a new therapeutic approach for the treatment of type 2 diabetes (2007), Curr. Med. Res. Opin., 23, 919-931.
[Rosenstock 2007] Rosenstock, J.; Zinman, B. Dipeptidyl peptidase-4 inhibitors and the management of type 2 diabetes mellitus (2007), Curr. Opin. Endocrinol. Diabetes Obes., 14, 98-107.
[Mest 2006] Mest, H.J. Dipeptidyl peptidase-IV inhibitors can restore glucose homeostasis in type 2 diabetics via incretin enhancement (2006), Curr. Opin. Investig. Drugs, 7, 338-343.
[Epstein 2007] Epstein, B.J. Drug evaluation: PSN-9301, a short-acting inhibitor of dipeptidyl peptidase IV (2007), Curr. Opin. Investig. Drugs, 8, 331-337.
[Sebokova 2007] Sebokova, E.; Christ, A.D.; Boehringer, M.; Mizrahi, J. Dipeptidyl peptidase IV inhibitors: the next generation of new promising therapies for the management of type 2 diabetes (2007), Curr. Top. Med. Chem., 7, 547-555.
[Thornberry 2007] Thornberry, N.A.; Weber, A.E. Discovery of JANUVIATM (Sitagliptin), a selective dipeptidyl peptidase IV inhibitor for the treatment of type 2 diabetes (2007), Curr. Top. Med. Chem., 7, 557-568.
[Peters 2007] Peters, J.U. 11 Years of cyanopyrrolidines as DPP-IV inhibitors (2007), Curr. Top. Med. Chem., 7, 579-595.
[Vella 2007] Vella, A.; Bock, G.; Giesler, P.D.; Burton, D.B.; Serra, D.B.; Saylan, M.L.; Dunning, B.E.; Foley, J.E.; Rizza, R.A.; Camilleri, M. Effects of dipeptidyl peptidase-4 inhibition on gastrointestinal function, meal appearance, and glucose metabolism in type 2 diabetes (2007), Diabetes, 56, 1475-1480.
[Charbonnel 2006] Charbonnel, B.; Karasik, A.; Liu, J.; Wu, M.; Meininger, G.; Meininger, G. Efficacy and safety of the dipeptidyl peptidase-4 inhibitor sitagliptin added to ongoing metformin therapy in patients with type 2 diabetes inadequately controlled with metformin alone (2006), Diabetes Care, 29, 2638-2643.
[Drucker 2007] Drucker, D.J. Dipeptidyl peptidase-4 inhibition and the treatment of type 2 diabetes: preclinical biology and mechanisms of action (2007), Diabetes Care, 30, 1335-1343.
[Rosenstock 2008] Rosenstock, J.; Foley, J.E.; Rendell, M.; Landin-Olsson, M.; Holst, J.J.; Deacon, C.F.; Rochotte, E.; Baron, M.A. Effects of the dipeptidyl peptidase-IV inhibitor vildagliptin on incretin hormones, islet function, and postprandial glycemia in subjects with impaired glucose tolerance (2008), Diabetes Care, 31, 30-35.
[McKennon 2007] McKennon, S.A.; Campbell, R.K. The physiology of incretin hormones and the basis for DPP-4 inhibitors (2007), Diabetes Educ., 33, 55-66.
[Idris 2007] Idris, I.; Donnelly, R. Dipeptidyl peptidase-IV inhibitors: a major new class of oral antidiabetic drug (2007), Diabetes Obes. Metab., 9, 153-165.
[Beconi 2007] Beconi, M.G.; Reed, J.R.; Teffera, Y.; Xia, Y.Q.; Kochansky, C.J.; Liu, D.Q.; Xu, S.; Elmore, C.S.; Ciccotto, S.; Hora, D.F.; Stearns, R.A.; Vincent, S.H. Disposition of the dipeptidyl peptidase 4 inhibitor sitagliptin in rats and dogs (2007), Drug Metab. Dispos., 35, 525-532.
[Ristic 2006] Ristic, S.; Bates, P.C. Vildagliptin: a novel DPP-4 inhibitor with pancreatic islet enhancement activity for treatment of patients with type 2 diabetes (2006), Drugs Today, 42, 519-531.
[Gallwitz 2007a] Gallwitz, B. Sitagliptin: Profile of a novel DPP-4 inhibitor for the treatment of type 2 diabetes (2007), Drugs Today, 43, 13-25.
[Gallwitz 2007b] Gallwitz, B. Sitagliptin: profile of a novel DPP-4 inhibitor for the treatment of type 2 diabetes (update) (2007), Drugs Today, 43, 801-814.
[He 2007c] He, Y.L.; Sabo, R.; Campestrini, J.; Wang, Y.; Ligueros-Saylan, M.; Lasseter, K.C.; Dilzer, S.C.; Howard, D.; Dole, W.P. The influence of hepatic impairment on the pharmacokinetics of the dipeptidyl peptidase IV (DPP-4) inhibitor vildagliptin (2007), Eur. J. Clin. Pharmacol., 63, 677-686.
[Yasuda 2006] Yasuda, N.; Nagakura, T.; Inoue, T.; Yamazaki, K.; Katsutani, N.; Takenaka, O.; Clark, R.; Matsuura, F.; Emori, E.; Yoshikawa, S.; Kira, K.; Ikuta, H.; Okada, T.; Saeki, T.; Asano, O.; Tanaka, I. E3024, 3-but-2-ynyl-5-methyl-2-piperazin-1-yl-3,5-dihydro-4H-imidazo[4,5-d]pyridazin-4-one tosylate, is a novel, selective and competitive dipeptidyl peptidase-IV inhibitor (2006), Eur. J. Pharmacol., 548, 181-187.
[Duffy 2007b] Duffy, N.A.; Green, B.D.; Irwin, N.; Gault, V.A.; McKillop, A.M.; OHarte, F.P.; Flatt, P.R. Effects of antidiabetic drugs on dipeptidyl peptidase IV activity: nateglinide is an inhibitor of DPP IV and augments the antidiabetic activity of glucagon-like peptide-1 (2007), Eur. J. Pharmacol., 568, 278-286.
[Deacon 2007] Deacon, C.F. Dipeptidyl peptidase 4 inhibition with sitagliptin: a new therapy for type 2 diabetes (2007), Expert Opin. Investig. Drugs, 16, 533-545.
[Green 2006b] Green, B.D.; Flatt, P.R.; Bailey, C.J. Inhibition of dipeptidylpeptidase IV activity as a therapy of type 2 diabetes (2006), Expert. Opin. Emerg. Drugs, 11, 525-539.
[McIntosh 2008] McIntosh, C.H. Dipeptidyl peptidase IV inhibitors and diabetes therapy (2008), Front. Biosci., 13, 1753-1773.
[Deacon 2008a] Deacon, C.F.; Carr, R.D.; Holst, J.J. DPP-4 inhibitor therapy: new directions in the treatment of type 2 diabetes (2008), Front. Biosci., 13, 1780-1794.
[Campbell 2008] Campbell, T.B.; Broxmeyer, H.E. CD26 inhibition and hematopoiesis: a novel approach to enhance transplantation (2008), Front. Biosci., 13, 1795-1805.
[Pratley 2006] Pratley, R.E.; Jauffret-Kamel, S.; Galbreath, E.; Holmes, D. Twelve-week monotherapy with the DPP-4 inhibitor vildagliptin improves glycemic control in subjects with type 2 diabetes (2006), Horm. Metab. Res., 38, 423-428.
[Byrd 2008] Byrd, J.B.; Touzin, K.; Sile, S.; Gainer, J.V.; Yu, C.; Nadeau, J.; Adam, A.; Brown, N.J. Dipeptidyl peptidase IV in angiotensin-converting enzyme inhibitor associated angioedema (2008), Hypertension, 51, 141-147.
[Barnett 2006] Barnett, A. DPP-4 inhibitors and their potential role in the management of type 2 diabetes (2006), Int. J. Clin. Pract., 60, 1454-1470.
[Yates 2007] Yates, N.A.; Deyanova, E.G.; Geissler, W.; Wiener, M.C.; Sachs, J.R.; Wong, K.K.; Thornberry, N.A.; Sinha Roy, R.; Settlage, R.E.; Hendrickson, R.C. Identification of peptidase substrates in human plasma by FTMS based differential mass spectrometry (2007), Int. J. Mass Spectrom., 259, 174-183.
[Hinnen 2006] Hinnen, D.; Nielsen, L.L.; Waninger, A.; Kushner, P. Incretin mimetics and DPP-IV inhibitors: new paradigms for the treatment of type 2 diabetes (2006), J. Am. Board. Fam. Med., 19, 612-620.
[Boyle 2007] Boyle, P.J.; Freeman, J.S. Application of incretin mimetics and dipeptidyl peptidase IV inhibitors in managing type 2 diabetes mellitus (2007), J. Am. Osteopath. Assoc., 107 Suppl, S10-S16.
[Herman 2006b] Herman, G.A.; Bergman, A.; Stevens, C.; Kotey, P.; Yi, B.; Zhao, P.; Dietrich, B.; Golor, G.; Schrodter, A.; Keymeulen, B.; Lasseter, K.C.; Kipnes, M.S.; Snyder, K.; Hilliard, D.; Tanen, M.; Cilissen, C.; De Smet, M.; de Lepeleire, I.; Van Dyck, K.; Wang, A.Q.; Zeng, W.; Davies, M.J.; Tanaka, W.; Holst, J.J. Effect of single oral doses of sitagliptin, a dipeptidyl peptidase-4 inhibitor, on incretin and plasma glucose levels after an oral glucose tolerance test in patients with type 2 diabetes (2006), J. Clin. Endocrinol. Metab., 91, 4612-4619.
[Balas 2007] Balas, B.; Baig, M.R.; Watson, C.; Dunning, B.E.; Ligueros-Saylan, M.; Wang, Y.; He, Y.L.; Darland, C.; Holst, J.J.; Deacon, C.F.; Cusi, K.; Mari, A.; Foley, J.E.; DeFronzo, R.A. The dipeptidyl peptidase IV inhibitor vildagliptin suppresses endogenous glucose production and enhances islet function after single-dose administration in type 2 diabetic patients (2007), J. Clin. Endocrinol. Metab., 92, 1249-1255.
[Sunkara 2007] Sunkara, G.; Sabo, R.; Wang, Y.; He, Y.L.; Campestrini, J.; Rosenberg, M.; Howard, D.; Dole, W.P. Dose proportionality and the effect of food on vildagliptin, a novel dipeptidyl peptidase IV inhibitor, in healthy volunteers (2007), J. Clin. Pharmacol., 47, 1152-1158.
[Mistry 2007] Mistry, G.C.; Bergman, A.J.; Luo, W.L.; Cilissen, C.; Haazen, W.; Davies, M.J.; Gottesdiener, K.M.; Wagner, J.A.; Herman, G.A. Multiple-dose administration of sitagliptin, a dipeptidyl peptidase-4 inhibitor, does not alter the single-dose pharmacokinetics of rosiglitazone in healthy subjects (2007), J. Clin. Pharmacol., 47, 159-164.
[Krishna 2007] Krishna, R.; Bergman, A.; Larson, P.; Cote, J.; Lasseter, K.; Dilzer, S.; Wang, A.; Zeng, W.; Chen, L.; Wagner, J.; Herman, G. Effect of a single cyclosporine dose on the single-dose pharmacokinetics of sitagliptin (MK-0431), a dipeptidyl peptidase-4 inhibitor, in healthy male subjects (2007), J. Clin. Pharmacol., 47, 165-174.
[He 2007d] He, Y.L.; Sabo, R.; Sunkara, G.; Bizot, M.N.; Riviere, G.J.; Leon, S.; Ligueros-Saylan, M.; Dole, W.P.; Howard, D. Evaluation of pharmacokinetic interactions between vildagliptin and digoxin in healthy volunteers (2007), J. Clin. Pharmacol., 47, 998-1004.
[He 2008] He, Y.L.; Ligueros-Saylan, M.; Sunkara, G.; Sabo, R.; Zhao, C.; Wang, Y.; Campestrini, J.; Pommier, F.; Dole, K.; Marion, A.; Dole, W.P.; Howard, D. Vildagliptin, a novel dipeptidyl peptidase IV inhibitor, has no pharmacokinetic interactions with the antihypertensive agents amlodipine, valsartan, and ramipril in healthy subjects (2008), J. Clin. Pharmacol., 48, 85-95.
[Crepaldi 2007] Crepaldi, G.; Carruba, M.; Comaschi, M.; Del Prato, S.; Frajese, G.; Paolisso, G. Dipeptidyl peptidase 4 (DPP-4) inhibitors and their role in type 2 diabetes anagement (2007), J. Endocrinol. Invest., 30, 610-614.
[Thielitz 2007] Thielitz, A.; Reinhold, D.; Vetter, R.; Bank, U.; Helmuth, M.; Hartig, R.; Wrenger, S.; Wiswedel, I.; Lendeckel, U.; Kaehne, T.; Neubert, K.; Faust, J.; Zouboulis, C.C.; Ansorge, S.; Gollnick, H. Inhibitors of dipeptidyl peptidase IV and aminopeptidase N target major pathogenetic steps in acne initiation (2007), J. Invest. Dermatol., 127, 1042-1051.
[Tsu 2006] Tsu, H.; Chen, X.; Chen, C.T.; Lee, S.J.; Chang, C.N.; Kao, K.H.; Coumar, M.S.; Yeh, Y.T.; Chien, C.H.; Wang, H.S.; Lin, K.T.; Chang, Y.Y.; Wu, S.H.; Chen, Y.S.; Lu, I.L.; Wu, S.Y.; Tsai, T.Y.; Chen, W.C.; Hsieh, H.P.; Chao, Y.S.; Jiaang, W.T. 2-[3-[2-[(2S)-2-Cyano-1-pyrrolidinyl]-2-oxoethylamino]-3-methyl-1-oxobutyl]-1,2,3,4-tetrahydroisoquinoline: a potent, selective, and orally bioavailable dipeptide-derived inhibitor of dipeptidyl peptidase IV (2006), J. Med. Chem., 49, 373-380.
[Clairmont 2006] Clairmont, K.B.; Buckholz, T.M.; Pellegrino, C.M.; Buxton, J.M.; Barucci, N.; Bell, A.; Ha, S.; Li, F.; Claus, T.H.; Salhanick, A.I.; Lumb, K.J. Engineering of a VPAC2 receptor peptide agonist to impart dipeptidyl peptidase IV stability and enhance in vivo glucose disposal (2006), J. Med. Chem., 49, 7545-7548.
[Lai 2007] Lai, J.H.; Wu, W.; Zhou, Y.; Maw, H.H.; Liu, Y.; Milo, L.J.; Poplawski, S.E.; Henry, G.D.; Sudmeier, J.L.; Sanford, D.G.; Bachovchin, W.W. Synthesis and characterization of constrained peptidomimetic dipeptidyl peptidase IV inhibitors: amino-lactam boroalanines (2007), J. Med. Chem., 50, 2391-2398.
[Yamazaki 2006] Yamazaki, K.; Yasuda, N.; Inoue, T.; Nagakura, T.; Kira, K.; Shinoda, M.; Saeki, T.; Tanaka, I. 7-But-2-ynyl-9-(6-methoxy-pyridin-3-yl)-6-piperazin-1-yl-7,9-dihydro-purin-8-one is a novel competitive and selective inhibitor of dipeptidyl peptidase IV with an antihyperglycemic activity (2006), J. Pharmacol. Exp. Ther., 319, 1253-1257.
[Chu 2007] Chu, X.Y.; Bleasby, K.; Yabut, J.; Cai, X.; Chan, G.H.; Hafey, M.J.; Xu, S.; Bergman, A.J.; Braun, M.P.; Dean, D.C.; Evers, R. Transport of the dipeptidyl peptidase-4 inhibitor sitagliptin by human organic anion transporter 3, organic anion transporting polypeptide 4C1, and multidrug resistance P-glycoprotein (2007), J. Pharmacol. Exp. Ther., 321, 673-683.
[Triplitt 2006] Triplitt, C.; Wright, A.; Chiquette, E. Incretin mimetics and dipeptidyl peptidase-IV inhibitors: potential new therapies for type 2 diabetes mellitus (2006), Pharmacotherapy, 26, 360-374.
[Langley 2007] Langley, A.K.; Suffoletta, T.J.; Jennings, H.R. Dipeptidyl peptidase IV inhibitors and the incretin system in type 2 diabetes mellitus (2007), Pharmacotherapy, 27, 1163-1180.
[Davoodi 2007] Davoodi, J.; Kelly, J.; Gendron, N.H.; MacKenzie, A.E. The Simpson-Golabi-Behmel syndrome causative glypican-3, binds to and inhibits the dipeptidyl peptidase activity of CD26 (2007), Proteomics, 7, 2300-2310.
[Masur 2006] Masur, K.; Schwartz, F.; Entschladen, F.; Niggemann, B.; Zaenker, K.S. DPPIV inhibitors extend GLP-2 mediated tumour promoting effects on intestinal cancer cells (2006), Regul. Pept., 137, 147-155.
[Campbell 2007b] Campbell, T.B.; Hangoc, G.; Liu, Y.; Pollok, K.; Broxmeyer, H.E. Inhibition of CD26 in human cord blood CD34+ cells enhances their engraftment of nonobese diabetic/severe combined immunodeficiency mice (2007), Stem Cells Dev., 16, 347-354.
[Christopherson 2007] Christopherson, K.W.; Paganessi, L.A.; Napier, S.; Porecha, N.K. CD26 inhibition on CD34+ or lineage- human umbilical cord blood donor hematopoietic stem cells/hematopoietic progenitor cells improves long-term engraftment into NOD/SCID/Beta2null immunodeficient mice (2007), Stem Cells Dev., 16, 355-360.
[Moore 2008] Moore, K.B.; Saudek, C.D. Therapeutic potential of dipeptidyl peptidase-IV inhibitors in patients with diabetes mellitus (2008), Am. J. Ther., 15, 484-491.
[Tang 2009] Tang, H.K.; Tang, H.Y.; Hsu, S.C.; Chu, Y.R.; Chien, C.H.; Shu, C.H.; Chen, X. Biochemical properties and expression profile of human prolyl dipeptidase DPP9 (2009), Arch. Biochem. Biophys., 485, 120-127.
[Matsuyama-Yokono 2008] Matsuyama-Yokono, A.; Tahara, A.; Nakano, R.; Someya, Y.; Nagase, I.; Hayakawa, M.; Shibasaki, M. ASP8497 is a novel selective and competitive dipeptidyl peptidase-IV inhibitor with antihyperglycemic activity (2008), Biochem. Pharmacol., 76, 98-107.
[Jost 2009] Jost, M.M.; Lamerz, J.; Tammen, H.; Menzel, C.; De Meester, I.; Lambeir, A.M.; Augustyns, K.; Scharpe, S.; Zucht, H.D.; Rose, H.; Juergens, M.; Schulz-Knappe, P.; Budde, P. In vivo profiling of DPP4 inhibitors reveals alterations in collagen metabolism and accumulation of an amyloid peptide in rat plasma (2009), Biochem. Pharmacol., 77, 228-237.
[Eckhardt 2008] Eckhardt, M.; Hauel, N.; Himmelsbach, F.; Langkopf, E.; Nar, H.; Mark, M.; Tadayyon, M.; Thomas, L.; Guth, B.; Lotz, R. 3,5-Dihydro-imidazo[4,5-d]pyridazin-4-ones: a class of potent DPP-4 inhibitors (2008), Bioorg. Med. Chem. Lett., 18, 3158-3162.
[Liang 2008] Liang, G.B.; Qian, X.; Biftu, T.; Singh, S.; Gao, Y.D.; Scapin, G.; Patel, S.; Leiting, B.; Patel, R.; Wu, J.; Zhang, X.; Thornberry, N.A.; Weber, A.E. Discovery of new binding elements in DPP-4 inhibition and their applications in novel DPP-4 inhibitor design (2008), Bioorg. Med. Chem. Lett., 18, 3706-3710.
[Fukushima 2008b] Fukushima, H.; Hiratate, A.; Takahashi, M.; Saito-Hori, M.; Munetomo, E.; Kitano, K.; Saito, H.; Takaoka, Y.; Yamamoto, K. Synthesis and structure-activity relationships of potent 1-(2-substituted-aminoacetyl)-4-fluoro-2-cyanopyrrolidine dipeptidyl peptidase IV inhibitors (2008), Chem. Pharm. Bull., 56, 1110-1117.
[Christopher 2008] Christopher, R.; Covington, P.; Davenport, M.; Fleck, P.; Mekki, Q.A.; Wann, E.R.; Karim, A. Pharmacokinetics, pharmacodynamics, and tolerability of single increasing doses of the dipeptidyl peptidase-4 inhibitor alogliptin in healthy male subjects (2008), Clin. Ther., 30, 513-527.
[Gupta 2009a] Gupta, R.; Walunj, S.S.; Tokala, R.K.; Parsa, K.V.; Singh, S.K.; Pal, M. Emerging drug candidates of dipeptidyl peptidase IV (DPP IV) inhibitor class for the treatment of type 2 diabetes (2009), Curr. Drug Targets, 10, 71-87.
[Pei 2008] Pei, Z. From the bench to the bedside: dipeptidyl peptidase IV inhibitors, a new class of oral antihyperglycemic agents (2008), Curr. Opin. Drug Discov. Devel., 11, 512-532.
[Deacon 2008b] Deacon, C.F. Alogliptin, a potent and selective dipeptidyl peptidase-IV inhibitor for the treatment of type 2 diabetes (2008), Curr. Opin. Investig. Drugs, 9, 402-413.
[Gwaltney 2008] Gwaltney, S.L. Medicinal chemistry approaches to the inhibition of dipeptidyl peptidase IV (2008), Curr. Top. Med. Chem., 8, 1545-1552.
[Garcia-Soria 2008] Garcia-Soria, G.; Gonzalez-Galvez, G.; Argoud, G.M.; Gerstman, M.; Littlejohn, T.W.; Schwartz, S.L.; OFarrell, A.M.; Li, X.; Cherrington, J.M.; Bennett, C.; Guler, H.P. The dipeptidyl peptidase-4 inhibitor PHX1149 improves blood glucose control in patients with type 2 diabetes mellitus (2008), Diabetes Obes. Metab., 10, 293-300.
[Dai 2008] Dai, H.; Gustavson, S.M.; Preston, G.M.; Eskra, J.D.; Calle, R.; Hirshberg, B. Non-linear increase in GLP-1 levels in response to DPP-IV inhibition in healthy adult subjects (2008), Diabetes Obes. Metab., 10, 506-513.
[Lee 2008] Lee, B.; Shi, L.; Kassel, D.B.; Asakawa, T.; Takeuchi, K.; Christopher, R.J. Pharmacokinetic, pharmacodynamic, and efficacy profiles of alogliptin, a novel inhibitor of dipeptidyl peptidase-4, in rats, dogs, and monkeys (2008), Eur. J. Pharmacol., 589, 306-314.
[Ahren 2008a] Ahren, B. Emerging dipeptidyl peptidase-4 inhibitors for the treatment of diabetes (2008), Expert. Opin. Emerg. Drugs, 13, 593-607.
[Gallwitz 2008] Gallwitz, B. Saxagliptin, a dipeptidyl peptidase IV inhibitor for the treatment of type 2 diabetes (2008), IDrugs, 11, 906-917.
[Serra 2008] Serra, D.; He, Y.L.; Bullock, J.; Riviere, G.J.; Balez, S.; Schwartz, S.; Wang, Y.; Ligueros-Saylan, M.; Jarugula, V.; Dole, W.P. Evaluation of pharmacokinetic and pharmacodynamic interaction between the dipeptidyl peptidase IV inhibitor vildagliptin, glyburide and pioglitazone in patients with Type 2 diabetes (2008), Int. J. Clin. Pharmacol. Ther., 46, 349-364.
[Boschmann 2009] Boschmann, M.; Engeli, S.; Dobberstein, K.; Budziarek, P.; Strauss, A.; Boehnke, J.; Sweep, F.C.; Luft, F.C.; He, Y.; Foley, J.E.; Jordan, J. Dipeptidyl-peptidase-IV inhibition augments postprandial lipid mobilization and oxidation in type 2 diabetic patients (2009), J. Clin. Endocrinol. Metab., 94, 846-852.
[Forssmann 2008] Forssmann, U.; Stoetzer, C.; Stephan, M.; Kruschinski, C.; Skripuletz, T.; Schade, J.; Schmiedl, A.; Pabst, R.; Wagner, L.; Hoffmann, T.; Kehlen, A.; Escher, S.E.; Forssmann, W.G.; Elsner, J.; von Hoersten, S. Inhibition of CD26/dipeptidyl peptidase IV enhances CCL11/eotaxin-mediated recruitment of eosinophils in vivo (2008), J. Immunol., 181, 1120-1127.
[Connolly 2008] Connolly, B.A.; Sanford, D.G.; Chiluwal, A.K.; Healey, S.E.; Peters, D.E.; Dimare, M.T.; Wu, W.; Liu, Y.; Maw, H.; Zhou, Y.; Li, Y.; Jin, Z.; Sudmeier, J.L.; Lai, J.H.; Bachovchin, W.W. Dipeptide boronic acid inhibitors of dipeptidyl peptidase IV: determinants of potency and in vivo efficacy and safety (2008), J. Med. Chem., 51, 6005-6013.
[Fuchs 2009] Fuchs, H.; Tillement, J.P.; Urien, S.; Greischel, A.; Roth, W. Concentration-dependent plasma protein binding of the novel dipeptidyl peptidase 4 inhibitor BI 1356 due to saturable binding to its target in plasma of mice, rats and humans (2009), J. Pharm. Pharmacol., 61, 55-62.
[Thomas 2008] Thomas, L.; Eckhardt, M.; Langkopf, E.; Tadayyon, M.; Himmelsbach, F.; Mark, M. (R)-8-(3-amino-piperidin-1-yl)-7-but-2-ynyl-3-methyl-1-(4-methyl-quinazolin-2-ylmethyl)-3,7-dihydro-purine-2,6-dione (BI 1356), a novel xanthine-based dipeptidyl peptidase 4 inhibitor, has a superior potency and longer duration of action compared with oth (2008), J. Pharmacol. Exp. Ther., 325, 175-182.
[Kuehlmann 2009] Kuehlmann, U.C.; Chwieralski, C.E.; van den Brule, S.; Roecken, C.; Reinhold, D.; Welte, T.; Buehling, F. Modulation of cytokine production and silica-induced lung fibrosis by inhibitors of aminopeptidase N and of dipeptidyl peptidase-IV-related proteases (2009), Life Sci., 84, 1-11.
[Yilmaz 2009] Yilmaz, Y.; Atug, O.; Yonal, O.; Duman, D.; Ozdogan, O.; Imeryuz, N.; Kalayci, C. Dipeptidyl peptidase IV inhibitors: therapeutic potential in nonalcoholic fatty liver disease (2009), Med. Sci. Monit., 15, HY1-HY5.
[Someya 2008] Someya, Y.; Tahara, A.; Nakano, R.; Matsuyama-Yokono, A.; Nagase, I.; Fukunaga, Y.; Takasu, T.; Hayakawa, M.; Shibasaki, M. Pharmacological profile of ASP8497, a novel, selective, and competitive dipeptidyl peptidase-IV inhibitor, in vitro and in vivo (2008), Naunyn Schmiedebergs Arch. Pharmacol., 377, 209-217.
[Ahren 2008b] Ahren, B. Novel combination treatment of type 2 diabetes DPP-4 inhibition + metformin (2008), Vasc. Health Risk Manag., 4, 383-394.
[Pentzien 2008] Pentzien, A.K.; Meisel, H. Transepithelial transport and stability in blood serum of angiotensin-I-converting enzyme inhibitory dipeptides (2008), Z. Naturforsch. C, 63, 451-459.
[Nordhoff 2009b] Nordhoff, S.; Lopez-Canet, M.; Hoffmann-Enger, B.; Bulat, S.; Cerezo-Galvez, S.; Hill, O.; Rosenbaum, C.; Rummey, C.; Thiemann, M.; Matassa, V.G.; Edwards, P.J.; Feurer, A. From lead to preclinical candidate: optimization of beta-homophenylalanine based inhibitors of dipeptidyl peptidase IV (2009), Bioorg. Med. Chem. Lett., 19, 4818-4823.
[Boehringer 2010] Boehringer, M.; Fischer, H.; Hennig, M.; Hunziker, D.; Huwyler, J.; Kuhn, B.; Loeffler, B.M.; Luebbers, T.; Mattei, P.; Narquizian, R.; Sebokova, E.; Sprecher, U.; Wessel, H.P. Aryl- and heteroaryl-substituted aminobenzo[a]quinolizines as dipeptidyl peptidase IV inhibitors (2010), Bioorg. Med. Chem. Lett., 20, 1106-1108.
[Yeh 2010] Yeh, T.K.; Tsai, T.Y.; Hsu, T.; Cheng, J.H.; Chen, X.; Song, J.S.; Shy, H.S.; Chiou, M.C.; Chien, C.H.; Tseng, Y.J.; Huang, C.Y.; Yeh, K.C.; Huang, Y.L.; Huang, C.H.; Huang, Y.W.; Wang, M.H.; Tang, H.K.; Chao, Y.S.; Chen, C.T.; Jiaang, W.T. (2S,4S)-1-[2-(1,1-dimethyl-3-oxo-3-pyrrolidin-1-yl-propylamino)acetyl]-4-fluoro-pyrrolidine-2-carbonitrile: a potent, selective, and orally bioavailable dipeptide-derived inhibitor of dipeptidyl peptidase IV (2010), Bioorg. Med. Chem. Lett., 20, 3596-3600.
[Lim 2009] Lim, K.S.; Cho, J.Y.; Kim, B.H.; Kim, J.R.; Kim, H.S.; Kim, D.K.; Kim, S.H.; Yim, H.J.; Lee, S.H.; Shin, S.G.; Jang, I.J.; Yu, K.S. Pharmacokinetics and pharmacodynamics of LC15-0444, a novel dipeptidyl peptidase IV inhibitor, after multiple dosing in healthy volunteers (2009), Br. J. Clin. Pharmacol., 68, 883-890.
[Kajiyama 2010] Kajiyama, H.; Shibata, K.; Ino, K.; Mizutani, S.; Nawa, A.; Kikkawa, F. The expression of dipeptidyl peptidase IV (DPPIV/CD26) is associated with enhanced chemosensitivity to paclitaxel in epithelial ovarian carcinoma cells (2010), Cancer Sci., 101, 347-354.
[Vanderheyden 2009] Vanderheyden, M.; Bartunek, J.; Goethals, M.; Verstreken, S.; Lambeir, A.M.; De Meester, I.; Scharpe, S. Dipeptidyl-peptidase IV and B-type natriuretic peptide. From bench to bedside (2009), Clin. Chem. Lab. Med., 47, 248-252.
[Kuepeli 2009] Kuepeli, E.; Karnak, D.; Elguen, S.; Argueder, E.; Kayacan, O. Concurrent measurement of adenosine deaminase and dipeptidyl peptidase IV activity in the diagnosis of tuberculous pleural effusion (2009), Diagn. Microbiol. Infect. Dis., 65, 365-371.
[Wang 2009] Wang, L.; Zhang, B.; Ji, J.; Li, B.; Yan, J.; Zhang, W.; Wu, Y.; Wang, X. Synthesis and evaluation of structurally constrained imidazolidin derivatives as potent dipeptidyl peptidase IV inhibitors (2009), Eur. J. Med. Chem., 44, 3318-3322.
[Kotackova 2009] Kotackova, L.; Balaziova, E.; Sedo, A. Expression pattern of dipeptidyl peptidase IV activity and/or structure homologues in cancer (2009), Folia Biol. (Praha), 55, 77-84.
[Jang 2010] Jang, S.; Chung, T.Y.; Shin, J.; Lin, K.L.; Tzen, J.T.; Li, F.Y. Docking study of the precursor peptide of matoparan onto its putative processing enzyme, dipeptidyl peptidase IV: a revisit to molecular ticketing (2010), J. Comput. Aided Mol. Des., 24, 213-224.
[Maalouf 2010] Maalouf, K.; Jia, J.; Rizk, S.; Brogden, G.; Keiser, M.; Das, A.; Naim, H.Y. A modified lipid composition in Fabry disease leads to an intracellular block of the detergent-resistant membrane-associated dipeptidyl peptidase IV (2010), J. Inherit. Metab. Dis., 33, 445-449.
[Diez-Torrubia 2010] Diez-Torrubia, A.; Garcia-Aparicio, C.; Cabrera, S.; De Meester, I.; Balzarini, J.; Camarasa, M.J.; Velazquez, S. Application of the dipeptidyl peptidase IV (DPPIV/CD26) based prodrug approach to different amine-containing drugs (2010), J. Med. Chem., 53, 559-572.
[Xu 2010] Xu, F.; Corley, E.; Zacuto, M.; Conlon, D.A.; Pipik, B.; Humphrey, G.; Murry, J.; Tschaen, D. Asymmetric synthesis of a potent, aminopiperidine-fused imidazopyridine dipeptidyl peptidase IV inhibitor (2010), J. Org. Chem., 75, 1343-1353.
[Beesley 2009] Beesley, C.E.; Young, E.P.; Finnegan, N.; Jackson, M.; Mills, K.; Vellodi, A.; Cleary, M.; Winchester, B.G. Discovery of a new biomarker for the mucopolysaccharidoses (MPS), dipeptidyl peptidase IV (DPP-IV; CD26), by SELDI-TOF mass spectrometry (2009), Mol. Genet. Metab., 96, 218-224.
[Fletcher 2010] Fletcher, M.A.; Zeng, X.R.; Maher, K.; Levis, S.; Hurwitz, B.; Antoni, M.; Broderick, G.; Klimas, N.G. Biomarkers in chronic fatigue syndrome: evaluation of natural killer cell function and dipeptidyl peptidase IV/CD26 (2010), PLoS ONE, 5, e10817.
[Lawandi 2009] Lawandi, J.; Toumieux, S.; Seyer, V.; Campbell, P.; Thielges, S.; Juillerat-Jeanneret, L.; Moitessier, N. Constrained peptidomimetics reveal detailed geometric requirements of covalent prolyl oligopeptidase inhibitors (2009), J. Med. Chem., 52, 6672-6684.
[Bar-Or 2013] Bar-Or, D.; Slone, D.S.; Mains, C.W.; Rael, L.T. Dipeptidyl peptidase IV activity in commercial solutions of human serum albumin (2013), Anal. Biochem., 441, 13-17.
[Wu 2012] Wu, W.; Liu, Y.; Milo, L.J.; Shu, Y.; Zhao, P.; Li, Y.; Woznica, I.; Yu, G.; Sanford, D.G.; Zhou, Y.; Poplawski, S.E.; Connolly, B.A.; Sudmeier, J.L.; Bachovchin, W.W.; Lai, J.H. 4-Substituted boro-proline dipeptides: synthesis, characterization, and dipeptidyl peptidase IV, 8, and 9 activities (2012), Bioorg. Med. Chem. Lett., 22, 5536-5540.
[Sharma 2013] Sharma, M.; Singh, D.; Gupta, M. Synthesis and evaluation of thiouracil derivatives as dipeptidyl peptidase IV inhibitors (2013), Chem. Biol. Drug Des., 81, 257-264.
[Zhu 2013] Zhu, L.; Li, Y.; Qiu, L.; Su, M.; Wang, X.; Xia, C.; Qu, Y.; Li, J.; Li, J.; Xiong, B.; Shen, J. Design and synthesis of 4-(2,4,5-trifluorophenyl)butane-1,3-diamines as dipeptidyl peptidase IV inhibitors (2013), ChemMedChem, 8, 1104-1116.